Organism: Mus musculus

Receptors in cell-cell communication lists:
1. Igdcc3 (Immunoglobulin superfamily DCC subclass member 3): listed by ConnectomeDB2025, LIANA mouse consensus; PMID 32822567, 37398498
2. Igdcc4 (Immunoglobulin superfamily DCC subclass member 4): listed by ConnectomeDB2025, LIANA mouse consensus; PMID 32822567, 37398498
3. Prtg (Protogenin): listed by ConnectomeDB2025, LIANA mouse consensus; PMID 32822567, 37398498

Ligand: Wfikkn2
Protein name: WAP, Kazal, immunoglobulin, Kunitz and NTR domain-containing protein 2